ELOVL2 (Homo sapiens): relations recorded in HumanCyc
These relations were computed from reaction records, so a cited paper may support only one of the underlying steps.

ELOVL2 catalyses a step that follows the step catalysed by ACACA [PMID 7732023, 9099716, 10677481, 12371743, 16854592, 17223360 and 8 more]; ACACB [PMID 12371743, 20952656]; ACSF3 [PMID 12371743, 21846720]; FADS1 [PMID 8096621, 8832760, 10601301, 10769175, 10970790, 12323085 and 6 more].
ELOVL2 catalyses a step that precedes the step catalysed by AACS [PMID 7061490, 12371743, 12623130, 20102333, 20937905, 23396451]; ABHD14B [PMID 12371743, 31478652]; ACAA1 [PMID 6766863, 11330072, 12371743]; ACAA2 [PMID 12371743, 18371312]; ACAT1 [PMID 5725512, 12371743, 17371050]; ACAT2 [PMID 12371743, 15733928]; ACLY [PMID 1371749, 12371743, 20937905, 22102020, 22718913, 23932781 and 4 more]; ACSBG1 [PMID 10954726, 12371743, 12975357, 16371355, 20937905]; ACSBG2 [PMID 10954726, 12371743, 12975357, 16371355, 20937905]; ACSF3 [PMID 12371743, 21846720]; ACSL1 [PMID 1834642, 5411545, 7061494, 8609415, 8832760, 9704073 and 17 more]; ACSL3 [PMID 10548543, 11889465, 12371743, 12525535, 17379924, 17681178 and 3 more]; ACSL6 [PMID 10548543, 12371743, 15655248, 17379924, 17681178, 20937905]; ACSM1 [PMID 10434065, 11470804, 12371743]; ACSM3 [PMID 12371743]; ACSM4 [PMID 12371743]; ACSM5 [PMID 12371743]; ACSM6 [PMID 12371743]; ACSS1 [PMID 12371743]; ACSS2 [PMID 10843999, 12371743, 20937905]; ACSS3 [PMID 12371743]; ALDH1B1 [PMID 12371743]; ALDH3A1 [PMID 12371743]; ALDH3B1 [PMID 12371743]; ALDH3B2 [PMID 12371743].
ELOVL2 catalyses a step that precedes the step catalysed by ALDH6A1 [PMID 1527093, 10947204, 12371743]; BCKDHA [PMID 2365818, 3718468, 9621512, 12371743]; BCKDHB [PMID 2365818, 3718468, 9621512, 12371743]; CPT1A [PMID 6361812, 8132483, 9691089, 12371743, 14598172, 18175080 and 1 more]; CPT1B [PMID 6361812, 8132483, 9344464, 12371743, 14598172, 18175080 and 1 more]; CPT1C [PMID 6361812, 8132483, 12371743, 14598172, 18175080, 20591710]; CPT2 [PMID 1528846, 6361812, 8132483, 12371743, 14598172, 18175080 and 1 more]; DBT [PMID 2365818, 3718468, 9621512, 12371743]; DHTKD1 [PMID 12371743, 23141293]; DLD [PMID 2365818, 3718468, 9621512, 12371743]; HADHB [PMID 7639525, 12371743]; SCP2 [PMID 10706581, 12371743]; SLC27A2 [PMID 10198260, 10479480, 10749848, 11980911, 12371743, 20937905 and 2 more]; SLC27A4 [PMID 12371743, 15653672]; SLC27A5 [PMID 10479480, 10749848, 11980911, 12371743, 20937905].